RTA 408 activates the Nrf2 pathway which leads to an upregulation of antioxidant enzymes and protects the cell from oxidative stress
The novel triterpenoid RTA 408 protects human retinal pigment epithelial cells against H2O2-induced cell injury via NF-E2-related factor 2 (Nrf2) activation. Xiaobin Liu, et al. Redox Biol. 2016 Aug;8:98-109. PMC4731949, F9

RTA 408 activates the Nrf2 pathway which leads to an upregulation of antioxidant enzymes and protects the cell from oxidative stress. Binding of RTA 408 to Cys151 in Keap1, the negative regulator of Nrf2, results in Keap1 inhibition. This promotes Nrf2 movement into the nucleus where it binds to the antioxidant response element (ARE). With the activation of ARE, transcriptional activation of antioxidant enzymes heme oxygenase-1 (HO-1), NADPH dehydrogenase (NQO1), superoxide dismutase 2 (SOD2), catalase, thioredoxin 1 (Trx1), and glutaredoxin 1 (Grx1) occurs. HO-1 converts heme to carbon monoxide, iron (II), and biliverdin, which all indirectly scavenge ROS. NQO1 converts enzymes and other proteins (R) back to their reduced form (RH) through the electron transfer between NADPH and NADP. Superoxide (O2−) can be converted to hydrogen peroxide using SOD2 and then further processed into water by catalase. Grx1 and Trx1 work together to reduce protein-glutathione mixed disulfide (PSSG) and protein-protein disulfide (PSSP) to protect protein thiols from oxidation. Overall, RTA 408 induction of phase II antioxidant enzymes such as HO-1, NQO1, SOD2, catalase, Grx1, and Trx1 via activation of Nrf2 promote RPE cell survival during oxidative stress.
